EC 3.2.1.1: alpha-amylase (BRENDA) (part 2 of 48)

Protein (continued):
- further papers [Balkan 2005, Ertan 2006, Bernhardsdotter 2005, Vujicic-Zagar 2006, Lin 2006a, Lyhne-Iversen 2006, Al-Qodah 2007, Granger 2007, Ul-Haq 2007, Uma Maheswar Rao 2007, Nagarajan 2006, Liu 2008a, Bijttebier 2007, Liu 2007, Jbilou 2008, Takeuchi 2006, Champreda 2007, Murakami 2007, Kato 2007, Buckow 2007, Al-Qodah 2006, Bandani 2006, Froystad 2006, Dojnov 2008, Alikhajeh 2007]
- further papers [Ghasemi 2007, Fontanini 2007, Valencia-Jimenez 2008a, Lee 2006a, Bonavides 2007, Suganuma 2007, Toledo 2007, Babacan 2007, Zhang 2008, van der Kaaij 2007, Tripathi 2007, Guzman-Partida 2007, Yagar 2008, Lin 2006b, Lin 2007, Uma Maheswar Rao 2008, Gyemant 2009, Tripathi 2008, Tee 2009, Valencia-Jimenez 2008b, Geng 2008, Tarling 2008, Gopal 2008, Lo Piparo 2008, Yuk 2008]
- further papers [Tan 2008, Hou 2008, Baysal 2008, Pelegrini 2008, Prakash 2010, Hmidet 2010, Dheeran 2010, Eom 2009, Mollania 2010, Narita 2009, Yadav 2009, Priyadharshini 2010a, Tundis 2010, Erban 2009, Kubrak 2010, Galdino 2011, Pancha 2010, Chi 2010, Priyadharshini 2010b, Kato-Noguchi 2010, Kumari 2010, Balkan 2010, Siddiqui 2010, Liu 2000, Brown 1990]
- further papers [Kobayashi 1997, Brown 2013, Haseltine 1996, Haseltine 1999b, Miura 1999, Yang 2006, Moshfegh 2013, Perez-Pomares 2003, Fukushima 2005, Li 2004, Manoj Kumar 2013, Sen 2014, Gashtasbi 2014, Kumar 2012, Haghani 2012, Kim 2014, Meng 2013, Aquino 2003b, De Oliveira 2016, Yamamoto 2013, Nithya 2017, Zhou 2018, Bhanja Dey 2015, Awasthi 2018, Abdulaal 2018]
- further papers [Acer 2016, Parashar 2017, Homaei 2016, Parashar 2016, Yang 2016, Abdullah 2015, Jiang 2016, Adejuwon 2011, Adejuwon 2017, Adejuvon 2018]
- 2 isoenzymes AI and AII; Sus scrofa [Kluh 1979]
- A-40-2; Bacillus sp. (in: Bacteria), Bacillus sp. (in: Bacteria) A-40-2 [Ingle 1978]
- ATCC 15068; Streptomyces venezuelae [Virolle 1988b]
- ATCC 23842; Bacillus amyloliquefaciens [Gangadharan 2009]
- ATCC 27009; Alicyclobacillus acidocaldarius [Schwermann 1994]
- ATCC 76080; Aspergillus oryzae [Chang 1995]
- Boidin, 2 enzyme foms; Hyphopichia burtonii [Moulin 1978]
- DAS 131, alkali-thermotolerant strain; Streptomyces gulbargensis, Streptomyces gulbargensis DAS 131 [Syed 2009]
- DSM 3773; Pyrococcus woesei [Grzybowska 2004]
- Donk, strain BS-1; Geobacillus stearothermophilus [Ogasahara 1970]
- IFO 30103; Aspergillus oryzae [Patel 2005]
- IFO12196; Bacillus licheniformis, Bacillus licheniformis IFO12196 [Lee 2006b]
- KSM-1378; Bacillus sp. (in: Bacteria), Bacillus sp. (in: Bacteria) KSM-1378 [Igarashi 1998, Shirai 2007]
- L. cv. Apeldoorn; Tulipa gesneriana [Ranwala 2000]
- L. cv. Sasanishiki; Oryza sativa [Chiba 1991]
- MS1; Pseudomonas sp., Pseudomonas sp. MS1 [Kato 1975]
- Marburg strain; Bacillus subtilis, Bacillus subtilis Marburg / DSM 10 / ATCC 6051 [Maentsaelae 1979]
- Mexican bean weevil; Zabrotes subfasciatus [Pelegrini 2006]
- NP 54, isolated from a water sample collected from the hot water spring of the Waimangu volcanic valley in New Zealand; Geobacillus thermoleovorans [Rao 2009]
- SH3 A0A0A0WA73 isolated from soil; Exiguobacterium sp. [Emampour 2015]
- SS71; Bacteria, Bacteria SS71 [Sugita 1997]
- ST 2; Saccharomycopsis fibuligera, Saccharomycopsis fibuligera ST 2 [Gogoi 1987]
- a Gram-negative bacterium. alpha-Amylase production is highly dependent on starch availability and is supressed in the presence of glucose or other reducing sugars whereas the transformed Xanthomonas expressing the hyperthermophilic alpha-amylase from Pyrococcus woesei produces similar levels of recombinant alpha-amylase activity, regardless of the carbon source present in growth medium; Xanthomonas campestris [Konsoula 2008]
- a hyperthermophilic organism; Pyrococcus woesei [Konsoula 2008]
- a psychrophilic alpha-amylase; Pseudoalteromonas haloplanktis [D'Amico 2006]
- a strain belonging to the amylolytic lactic acid bacteria, plasmid encoded gene amy+; Lactococcus lactis, Lactococcus lactis IBB500 [Wasko 2010]
- acid-stable and acid-unstable enzyme; Aspergillus niger [Takagi 1971, Arai 1968]
- acid-stable enzyme; Aspergillus niger [Minoda 1968]
- and strains CCM 2267, CCM 2268, CCM 2744, CCM 2794, NA 64, CCM 2722, CCM 2216 and CCM 1718; Bacillus subtilis, Bacillus subtilis DP 1 [Dercova 1991]
- azuki bean; Vigna angularis [Mar 2003]
- barley; Hordeum vulgare [Oudjeriouat 2003, Wong 2002]
- bean weevil; Acanthoscelides obtectus [Pelegrini 2008]

References:
[Takagi 1971] Takagi, T.; Toda, H.; Isemura, T. Bacterial and mold amylases (1971), The Enzymes, 3rd Ed. (Boyer, P. D. , ed. ), 5, 235-271.
[Virolle 1988b] Virolle, M.J.; Long, C.M.; Chang, S.; Bibb, M.J. Cloning, characterisation and regulation of an alpha-amylase gene from Streptomyces venezuelae (1988), Gene, 74, 321-334.
[Gogoi 1987] Gogoi, B.K.; Bezbaruah, R.L.; Pillai, K.R.; Baruah, J.N. Production, purification and characterization of an alpha-amylase produced by Saccharomycopsis fibuligera (1987), J. Appl. Bacteriol., 63, 373-379.
[Maentsaelae 1979] Maentsaelae, P.; Zalkin, H. Membrane-bound and soluble extracellular alpha-amylase from Bacillus subtilis (1979), J. Biol. Chem., 254, 8540-8547.
[Ingle 1978] Ingle, M.B.; Erikson, R.J. Bacterial alpha-amylases (1978), Adv. Appl. Microbiol., 24, 257-278.
[Kluh 1979] Kluh, I. Hog pancreatic alpha-amylase. Preparation and characterization (1979), Collect. Czech. Chem. Commun., 44, 288-294.
[Moulin 1978] Moulin, G.; Glazy, P. Etude de l'alpha amylase de la paroi de Pichia burtonii Boidin (1978), Z. Allg. Mikrobiol., 18, 269-274.
[Kato 1975] Kato, K.; Sugimoto, T.; Amemura, A.; Harada, T. A Pseudomonas intracellular amylase with high activity on maltodextrins and cyclodextrins (1975), Biochim. Biophys. Acta, 391, 96-108.
[Igarashi 1998] Igarashi, K.; Hatada, Y.; Hagihara, H.; Saeki, K.; Takaiwa, M.; Uemura, T.; Ara, K.; Ozaki, K.; Kawai, S.; Kobayashi, T.; Ito, S. Enzymatic properties of a novel liquefying alpha-amylase from an alkaliphilic Bacillus isolate and entire nucleotide and amino acid sequences (1998), Appl. Environ. Microbiol., 64, 3282-3289.
[Schwermann 1994] Schwermann, B.; Pfau, K.; Liliensiek, B.; Schleyer, M.; Fischer, T.; Bakker, E.P. Purification, properties and structural aspects of a thermoacidophilic alpha-amylase from Alicyclobacillus acidocaldarius ATCC 27009. Insight into acidostability of proteins (1994), Eur. J. Biochem., 226, 981-991.
[Ogasahara 1970] Ogasahara, K.; Imanishi, A.; Isemura, T. Studies on thermophilic alpha-amylase from Bacillus stearothermophilus. I. Some general and physico-chemical properties of thermophilic alpha-amylase (1970), J. Biochem., 67, 65-75.
[Minoda 1968] Minoda, Y.; Koyano, T.; Arai, M.; Yamada, K. Acid-stable alpha-amylase of black aspergilli. Part II. Some general properties (1968), Agric. Biol. Chem., 32, 104-109.
[Arai 1968] Arai, M.; Koyano, T.; Ozawa, H.; Minoda, Y.; Yamada, K. Acid-stable alpha-amylase of black aspergilli. Part IV. Some physicochemical properties (1968), Agric. Biol. Chem., 32, 507-513.
[Chiba 1991] Chiba, Y.; Nieda, Y.; Nakayima, T.; Ichishima, E. Unique enzymatic properties of alpha-amylase-III from suspension-cultured rice cells (1991), Agric. Biol. Chem., 55, 901-902.
[Chang 1995] Chang, C.T.; Tang, M.S.; Lin, C.F. Purification and properties of alpha-amylase from Aspergillus oryzae ATCC 76080 (1995), Biochem. Mol. Biol. Int., 36, 185-193.
[Dercova 1991] Dercova, K.; Augustin, J.; Krajcova, D. Cell growth and alpha-amylase production characteristics of Bacillus subtilis (1991), Folia Microbiol. (Praha), 37, 17-23.
[Sugita 1997] Sugita, H.; Kuruma, A.; Deguchi, Y. Purification and Some Properties of an ?-Amylase from an Anaerobic Bacterium Isolated from Coastal Sediment. (1997), Biosci. Biotechnol. Biochem., 61, 1757-1759.
[Mar 2003] Mar, S.S.; Mori, H.; Lee, J.H.; Fukuda, K.; Saburi, W.; Fukuhara, A.; Okuyama, M.; Chiba, S.; Kimura, A. Purification, characterization, and sequence analysis of two alpha-amylase isoforms from azuki bean, Vigna angularis, showing different affinity towards beta-cyclodextrin sepharose (2003), Biosci. Biotechnol. Biochem., 67, 1080-1093.
[Oudjeriouat 2003] Oudjeriouat, N.; Moreau, Y.; Santimone, M.; Svensson, B.; Marchis-Mouren, G.; Desseaux, V. On the mechanism of alpha-amylase (2003), Eur. J. Biochem., 270, 3871-3879.
[Wong 2002] Wong, D.W.S.; Batt, S.B.; Robertson, G.H. Characterization of active barley alpha-amylase 1 expressed and secreted by Saccharomyces cerevisiae (2002), J. Protein Chem., 20, 619-623.
[Ranwala 2000] Ranwala, A.P.; Miller, W.B. Purification and characterization of an endoamylase from tulip (Tulipa gesneriana) bulbs (2000), Physiol. Plant., 109, 388-395.
[Pelegrini 2006] Pelegrini, P.B.; Murad, A.M.; Grossi-de-Sa, M.F.; Mello, L.V.; Romeiro, L.A.; Noronha, E.F.; Caldas, R.A.; Franco, O.L. Structure and enzyme properties of Zabrotes subfasciatus alpha-amylase (2006), Arch. Insect Biochem. Physiol., 61, 77-86.
[Patel 2005] Patel, A.K.; Nampoothiri, K.M.; Ramachandran, S.; Szakacs, G.; Pandey, A. Partial purification and characterization of alpha-amylase produced by Aspergillus oryzae using spent-brewing grains (2005), Indian J. Biotechnol., 4, 336-341.
[D'Amico 2006] D'Amico, S.; Sohier, J.S.; Feller, G. Kinetics and energetics of ligand binding determined by microcalorimetry: insights into active site mobility in a psychrophilic alpha-amylase (2006), J. Mol. Biol., 358, 1296-1304.
[Grzybowska 2004] Grzybowska, B.; Szweda, P.; Synowiecki, J. Cloning of the thermostable alpha-amylase gene from Pyrococcus woesei in Escherichia coli: isolation and some properties of the enzyme (2004), Mol. Biotechnol., 26, 101-110.
[Balkan 2005] Balkan, B.; Ertan, F. Production and properties of alpha-amylase from Penicillium chrysogenum and its application in starch hydrolysis (2005), Prep. Biochem. Biotechnol., 35, 169-178.
[Ertan 2006] Ertan, F.; Yagar, H.; Balkan, B. Some properties of free and immobilized alpha-amylase from Penicillium griseofulvum by solid state fermentation (2006), Prep. Biochem. Biotechnol., 36, 81-91.
[Bernhardsdotter 2005] Bernhardsdotter, E.C.; Ng, J.D.; Garriott, O.K.; Pusey, M.L. Enzymic properties of an alkaline chelator-resistant alpha-amylase from an alkaliphilic Bacillus sp. isolate L1711 (2005), Process Biochem., 40, 2401-2408.
[Vujicic-Zagar 2006] Vujicic-Zagar, A.; Dijkstra, B.W. Monoclinic crystal form of Aspergillus niger alpha-amylase in complex with maltose at 1.8 A resolution (2006), Acta Crystallogr. Sect. F, 62, 716-721.
[Lin 2006a] Lin, Y.H.; Peng, W.Y.; Huang, Y.C.; Guan, H.H.; Hsieh, Y.C.; Liu, M.Y.; Chang, T.; Chen, C.J. Purification, crystallization and preliminary X-ray crystallographic analysis of rice bifunctional alpha-amylase/subtilisin inhibitor from Oryza sativa (2006), Acta Crystallogr. Sect. F, 62, 743-745.
[Lyhne-Iversen 2006] Lyhne-Iversen, L.; Hobley, T.J.; Kaasgaard, S.G.; Harris, P. Structure of Bacillus halmapalus alpha-amylase crystallized with and without the substrate analogue acarbose and maltose (2006), Acta Crystallogr. Sect. F, 62, 849-854.
[Al-Qodah 2007] Al-Qodah, Z.; Daghstani, H.; Geopel, P.; Lafi, W. Determination of kinetic parameters of alpha-amylase producing thermophile Bacillus sphaericus (2007), Afr. J. Biotechnol., 6, 699-706.
[Granger 2007] Granger, D.A.; Kivlighan, K.T.; el-Sheikh, M.; Gordis, E.B.; Stroud, L.R. Salivary alpha-amylase in biobehavioral research: recent developments and applications (2007), Ann. N. Y. Acad. Sci., 1098, 122-144.
[Ul-Haq 2007] Ul-Haq, I.; Ashraf, H.; Ali, S.; Qadeer, M.A. Kinetic characterization of extracellular alpha-amylase from a derepressed mutant of Bacillus licheniformis (2007), Appl. Biochem. Biotechnol., 141, 251-264.
[Uma Maheswar Rao 2007] Uma Maheswar Rao, J.L.; Satyanarayana, T. Purification and characterization of a hyperthermostable and high maltogenic alpha-amylase of an extreme thermophile Geobacillus thermoleovorans (2007), Appl. Biochem. Biotechnol., 142, 179-193.
[Nagarajan 2006] Nagarajan, D.R.; Rajagopalan, G.; Krishnan, C. Purification and characterization of a maltooligosaccharide-forming alpha-amylase from a new Bacillus subtilis KCC103 (2006), Appl. Microbiol. Biotechnol., 73, 591-597.
[Liu 2008a] Liu, Y.H.; Lu, F.P.; Li, Y.; Yin, X.B.; Wang, Y.; Gao, C. Characterisation of mutagenised acid-resistant alpha-amylase expressed in Bacillus subtilis WB600 (2008), Appl. Microbiol. Biotechnol., 78, 85-94.
[Bijttebier 2007] Bijttebier, A.; Goesaert, H.; Delcour, J.A. Temperature impacts the multiple attack action of amylases (2007), Biomacromolecules, 8, 765-772.
[Liu 2007] Liu, X.D.; Xu, Y. A novel raw starch digesting alpha-amylase from a newly isolated Bacillus sp. YX-1: Purification and characterization (2007), Biores. Technol., 99, 4315-4320.
[Jbilou 2008] Jbilou, R.; Amri, H.; Bouayad, N.; Ghailani, N.; Ennabili, A.; Sayah, F. Insecticidal effects of extracts of seven plant species on larval development, alpha-amylase activity and offspring production of Tribolium castaneum (Herbst) (Insecta: Coleoptera: Tenebrionidae) (2008), Biores. Technol., 99, 959-964.
[Takeuchi 2006] Takeuchi, A.; Shimizu-Ibuka, A.; Nishiyama, Y.; Mura, K.; Okada, S.; Tokue, C.; Arai, S. Purification and characterization of an alpha-amylase of Pichia burtonii isolated from the traditional starter "murcha" in Nepal (2006), Biosci. Biotechnol. Biochem., 70, 3019-3024.
[Champreda 2007] Champreda, V.; Kanokratana, P.; Sriprang, R.; Tanapongpipat, S.; Eurwilaichitr, L. Purification, biochemical characterization, and gene cloning of a new extracellular thermotolerant and glucose tolerant maltooligosaccharide-forming alpha-amylase from an endophytic ascomycete Fusicoccum sp. BCC4124 (2007), Biosci. Biotechnol. Biochem., 71, 2010-2020.
[Murakami 2007] Murakami, S.; Nishimoto, H.; Toyama, Y.; Shimamoto, E.; Takenaka, S.; Kaulpiboon, J.; Prousoontorn, M.; Limpaseni, T.; Pongsawasdi, P.; Aoki, K. Purification and characterization of two alkaline, thermotolerant alpha-amylases from Bacillus halodurans 38C-2-1 and expression of the cloned gene in Escherichia coli (2007), Biosci. Biotechnol. Biochem., 71, 2393-2401.
[Kato 2007] Kato, S.; Shimizu-Ibuka, A.; Mura, K.; Takeuchi, A.; Tokue, C.; Arai, S. Molecular cloning and characterization of an alpha-amylase from Pichia burtonii 15-1 (2007), Biosci. Biotechnol. Biochem., 71, 3007-3013.
[Buckow 2007] Buckow, R.; Weiss, U.; Heinz, V.; Knorr, D. Stability and catalytic activity of alpha-amylase from barley malt at different pressure-temperature conditions (2007), Biotechnol. Bioeng., 97, 1-11.
[Al-Qodah 2006] Al-Qodah, Z. Production and characterization of thermostable alpha-amylase by thermophilic Geobacillus stearothermophilus (2006), Biotechnol. J., 1, 850-857.
[Bandani 2006] Bandani, A.R.; Balvasi, A. Comparison of alpha-amylase activity in larval stages of flour beetles, Tribolium confusum (Coleoptera: Tenebionidae) (2006), Commun. Agric. Appl. Biol. Sci., 71, 537-541.
[Froystad 2006] Froystad, M.K.; Lilleeng, E.; Sundby, A.; Krogdahl, A. Cloning and characterization of alpha-amylase from Atlantic salmon (Salmo salar L.) (2006), Comp. Biochem. Physiol. A, 145, 479-492.
[Dojnov 2008] Dojnov, B.; Bozic, N.; Nenadovic, V.; Ivanovic, J.; Vujcic, Z. Purification and properties of midgut alpha-amylase isolated from Morimus funereus (Coleoptera: Cerambycidae) larvae (2008), Comp. Biochem. Physiol. B, 149, 153-160.
[Alikhajeh 2007] Alikhajeh, J.; Khajeh, K.; Naderi-Manesh, M.; Ranjbar, B.; Sajedi, R.H.; Naderi-Manesh, H. Kinetic analysis, structural studies and prediction of pKa values of Bacillus KR-8104 alpha-amylase: The determinants of pH-activity profile (2007), Enzyme Microb. Technol., 41, 337-345.
[Ghasemi 2007] Ghasemi, A.; Khajeh, K.; Ranjbar, B. Stabilization of Bacillus licheniformis alpha-amylase by specific antibody which recognizes the N-terminal fragment of the enzyme (2007), Int. J. Biol. Macromol., 41, 162-167.
[Fontanini 2007] Fontanini, D.; Capocchi, A.; Muccilli, V.; Saviozzi, F.; Cunsolo, V.; Saletti, R.; Foti, S.; Galleschi, L. Dimeric inhibitors of human salivary alpha-amylase from emmer (Triticum dicoccon Schrank) seeds (2007), J. Agric. Food Chem., 55, 10452-10460.
[Valencia-Jimenez 2008a] Valencia-Jimenez, A.; Arboleda Valencia, J.W.; Grossi-De-Sa, M.F. Activity of alpha-amylase inhibitors from Phaseolus coccineus on digestive alpha-amylases of the Coffee Berry Borer (2008), J. Agric. Food Chem., 56, 2314-2320.
[Lee 2006a] Lee, S.; Mouri, Y.; Minoda, M.; Oneda, H.; Inouye, K. Comparison of the wild-type alpha-amylase and its variant enzymes in Bacillus amyloliquefaciens in activity and thermal stability, and insights into engineering the thermal stability of Bacillus alpha-amylase (2006), J. Biochem., 139, 1007-1015.
[Lee 2006b] Lee, S.; Oneda, H.; Minoda, M.; Tanaka, A.; Inouye, K. Comparison of starch hydrolysis activity and thermal stability of two Bacillus licheniformis alpha-amylases and insights into engineering alpha-amylase variants active under acidic conditions (2006), J. Biochem., 139, 997-1005.
[Bonavides 2007] Bonavides, K.B.; Pelegrini, P.B.; Laumann, R.A.; Grossi-de-Sa, M.F.; Bloch, C.; Melo, J.A.; Quirino, B.F.; Noronha, E.F.; Franco, O.L. Molecular identification of four different alpha-amylase inhibitors from baru (Dipteryx alata) seeds with activity toward insect enzymes (2007), J. Biochem. Mol. Biol., 40, 494-500.
[Suganuma 2007] Suganuma, T.; Fujita, K.; Kitahara, K. Some distinguishable properties between acid-stable and neutral types of alpha-amylases from acid-producing koji (2007), J. Biosci. Bioeng., 104, 353-362.
[Toledo 2007] Toledo, A.L.; Severo, J.B.; Souza, R.R.; Campos, E.S.; Santana, J.C.; Tambourgi, E.B. Purification by expanded bed adsorption and characterization of alpha-amylase FORILASE NTL from A. niger (2007), J. Chromatogr. B, 846, 51-56.
[Babacan 2007] Babacan, S.; Rand, A.G. Characterization of honey amylase (2007), J. Food Sci., 72, C050-C055.
[Zhang 2008] Zhang, J.W.; Zeng, R.Y. Purification and characterization of a cold-adapted alpha-amylase produced by Nocardiopsis sp. 7326 isolated from Prydz Bay, Antarctic (2008), Mar. Biotechnol., 10, 75-82.
[van der Kaaij 2007] van der Kaaij, R.M.; Janecek, S.; van der Maarel, M.J.; Dijkhuizen, L. Phylogenetic and biochemical characterization of a novel cluster of intracellular fungal alpha-amylase enzymes (2007), Microbiology, 153, 4003-4015.
[Tripathi 2007] Tripathi, P.; Lo Leggio, L.; Mansfeld, J.; Ulbrich-Hofmann, R.; Kayastha, A.M. alpha-Amylase from mung beans (Vigna radiata) - correlation of biochemical properties and tertiary structure by homology modelling (2007), Phytochemistry, 68, 1623-1631.
[Guzman-Partida 2007] Guzman-Partida, A.M.; Jatomea-Fino, O.; Robles-Burgueno, M.R.; Ortega-Nieblas, M.; Vazquez-Moreno, L. Characterization of alpha-amylase inhibitor from Palo Fierro seeds (2007), Plant Physiol. Biochem., 45, 711-715.
[Yagar 2008] Yagar, H.; Ertan, F.; Balkan, B. Comparison of some properties of free and immobilized alpha-amylase by Aspergillus sclerotiorum in calcium alginate gel beads (2008), Prep. Biochem. Biotechnol., 38, 13-23.
[Lin 2006b] Lin, L.L.; Chen, P.J.; Liu, J.S.; Wang, W.C.; Lo, H.F. Identification of glutamate residues important for catalytic activity or thermostability of a truncated Bacillus sp. strain TS-23 alpha-amylase by site-directed mutagenesis (2006), Protein J., 25, 232-239.
[Shirai 2007] Shirai, T.; Igarashi, K.; Ozawa, T.; Hagihara, H.; Kobayashi, T.; Ozaki, K.; Ito, S. Ancestral sequence evolutionary trace and crystal structure analyses of alkaline alpha-amylase from Bacillus sp. KSM-1378 to clarify the alkaline adaptation process of proteins (2007), Proteins, 66, 600-610.
[Lin 2007] Lin, K.F.; Lee, T.R.; Tsai, P.H.; Hsu, M.P.; Chen, C.S.; Lyu, P.C. Structure-based protein engineering for alpha-amylase inhibitory activity of plant defensin (2007), Proteins, 68, 530-540.
[Konsoula 2008] Konsoula, Z.; Liakopoulou-Kyriakides, M.; Perysinakis, A.; Chira, P.; Afendra, A.; Drainas, C.; Kyriakidis, D.A. Heterologous expression of a hyperthermophilic alpha-amylase in xanthan gum producing Xanthomonas campestris cells (2008), Appl. Biochem. Biotechnol., 149, 99-108.
[Uma Maheswar Rao 2008] Uma Maheswar Rao, J.L.; Satyanarayana, T. Biophysical and biochemical characterization of a hyperthermostable and Ca2+ -independent alpha-amylase of an extreme thermophile Geobacillus thermoleovorans (2008), Appl. Biochem. Biotechnol., 150, 205-219.
[Gangadharan 2009] Gangadharan, D.; Nampoothiri, K.M.; Sivaramakrishnan, S.; Pandey, A. Biochemical characterization of raw-starch-digesting alpha amylase purified from Bacillus amyloliquefaciens (2009), Appl. Biochem. Biotechnol., 158, 653-662.
[Gyemant 2009] Gyemant, G.; Zajacz, A.; Becsi, B.; Ragunath, C.; Ramasubbu, N.; Erdodi, F.; Batta, G.; Kandra, L. Evidence for pentagalloyl glucose binding to human salivary alpha-amylase through aromatic amino acid residues (2009), Biochim. Biophys. Acta, 1794, 291-296.
[Tripathi 2008] Tripathi, P.; Hofmann, H.; Kayastha, A.M.; Ulbrich-Hofmann, R. Conformational stability and integrity of alpha-amylase from mung beans: evidence of kinetic intermediate in GdmCl-induced unfolding (2008), Biophys. Chem., 137, 95-99.
[Tee 2009] Tee, B.L.; Kaletunc, G. Immobilization of a thermostable alpha-amylase by covalent binding to an alginate matrix increases high temperature usability (2009), Biotechnol. Prog., 25, 436-445.
[Valencia-Jimenez 2008b] Valencia-Jimenez, A.; Arboleda, J.W.; Lopez Avila, A.; Grossi-de-Sa, M.F. Digestive alpha-amylases from Tecia solanivora larvae (Lepidoptera: Gelechiidae): response to pH, temperature and plant amylase inhibitors (2008), Bull. Entomol. Res., 98, 575-579.
[Geng 2008] Geng, P.; Qiu, F.; Zhu, Y.; Bai, G. Four acarviosin-containing oligosaccharides identified from Streptomyces coelicoflavus ZG0656 are potent inhibitors of alpha-amylase (2008), Carbohydr. Res., 343, 882-892.
[Tarling 2008] Tarling, C.A.; Woods, K.; Zhang, R.; Brastianos, H.C.; Brayer, G.D.; Andersen, R.J.; Withers, S.G. The search for novel human pancreatic alpha-amylase inhibitors: high-throughput screening of terrestrial and marine natural product extracts (2008), ChemBioChem, 9, 433-438.
[Gopal 2008] Gopal, B.A.; Singh, S.A.; Muralikrishna, G. Porcine pancreatic alpha amylase and its isoforms--effect of deglycosylation by peptide-N-glycosidase F (2008), Int. J. Biol. Macromol., 43, 100-105.
[Syed 2009] Syed, D.G.; Agasar, D.; Pandey, A. Production and partial purification of alpha-amylase from a novel isolate Streptomyces gulbargensis (2009), J. Ind. Microbiol. Biotechnol., 36, 189-194.
[Lo Piparo 2008] Lo Piparo, E.; Scheib, H.; Frei, N.; Williamson, G.; Grigorov, M.; Chou, C.J. Flavonoids for controlling starch digestion: structural requirements for inhibiting human alpha-amylase (2008), J. Med. Chem., 51, 3555-3561.
[Yuk 2008] Yuk, J.B.; Choi, S.H.; Lee, T.H.; Jang, M.U.; Park, J.M.; Yi, A.R.; Svensson, B.; Kim, T.J. Effects of calcium ion concentration on starch hydrolysis of barley alpha-amylase isozymes (2008), J. Microbiol. Biotechnol., 18, 730-734.
[Tan 2008] Tan, T.C.; Mijts, B.N.; Swaminathan, K.; Patel, B.K.; Divne, C. Crystal structure of the polyextremophilic alpha-amylase AmyB from Halothermothrix orenii: details of a productive enzyme-substrate complex and an N-domain with a role in binding raw starch (2008), J. Mol. Biol., 378, 852-870.
[Hou 2008] Hou, W.; Li, Y.; Zhang, Q.; Wei, X.; Peng, A.; Chen, L.; Wei, Y. Triterpene acids isolated from Lagerstroemia speciosa leaves as alpha-glucosidase inhibitors (2008), Phytother. Res., 23, 614-618.
[Baysal 2008] Baysal, Z.; Uyar, F.; Dogru, M.; Alkan, H. Production of extracellular alkaline alpha-amylase by solid state fermentation with a newly isolated Bacillus sp (2008), Prep. Biochem. Biotechnol., 38, 184-190.
[Pelegrini 2008] Pelegrini, P.B.; Lay, F.T.; Murad, A.M.; Anderson, M.A.; Franco, O.L. Novel insights on the mechanism of action of alpha-amylase inhibitors from the plant defensin family (2008), Proteins, 73, 719-729.
[Rao 2009] Rao, J.L.; Satyanarayana, T. Hyperthermostable, Ca(2+)-independent, and high maltose-forming alpha-amylase production by an extreme thermophile Geobacillus thermoleovorans: Whole cell immobilization (2009), Appl. Biochem. Biotechnol., 159, 464-477.
[Prakash 2010] Prakash, O.; Jaiswal, N. alpha-Amylase: an ideal representative of thermostable enzymes (2010), Appl. Biochem. Biotechnol., 160, 2401-2414.
[Hmidet 2010] Hmidet, N.; Maalej, H.; Haddar, A.; Nasri, M. A Novel alpha-amylase from Bacillus mojavensis A21: Purification and biochemical characterization (2010), Appl. Biochem. Biotechnol., 162, 1018-1030.
[Dheeran 2010] Dheeran, P.; Kumar, S.; Jaiswal, Y.K.; Adhikari, D.K. Characterization of hyperthermostable alpha-amylase from Geobacillus sp. IIPTN (2010), Appl. Microbiol. Biotechnol., 86, 1857-1866.
[Eom 2009] Eom, H.J.; Moon, J.S.; Seo, E.Y.; Han, N.S. Heterologous expression and secretion of Lactobacillus amylovorus alpha-amylase in Leuconostoc citreum (2009), Biotechnol. Lett., 31, 1783-1788.
[Mollania 2010] Mollania, N.; Khajeh, K.; Hosseinkhani, S.; Dabirmanesh, B. Purification and characterization of a thermostable phytate resistant alpha-amylase from Geobacillus sp. LH8 (2010), Int. J. Biol. Macromol., 46, 27-36.
[Narita 2009] Narita, Y.; Inouye, K. Kinetic analysis and mechanism on the inhibition of chlorogenic acid and its components against porcine pancreas alpha-amylase isozymes I and II (2009), J. Agric. Food Chem., 57, 9218-9225.
[Yadav 2009] Yadav, J.K.; Prakash, V. Thermal stability of alpha-amylase in aqueous cosolvent systems (2009), J. Biosci., 34, 377-387.
[Priyadharshini 2010a] Priyadharshini, R.; Hemalatha, D.; Gunasekaran, P. Role of Val289 residue in the alpha-amylase of Bacillus amyloliquefaciens MTCC 610: An analysis by site directed mutagenesis (2010), J. Microbiol. Biotechnol., 20, 563-568.
[Tundis 2010] Tundis, R.; Loizzo, M.R.; Menichini, F. Natural products as alpha-amylase and alpha-glucosidase inhibitors and their hypoglycaemic potential in the treatment of diabetes: an update (2010), Mini Rev. Med. Chem., 10, 315-331.
[Erban 2009] Erban, T.; Erbanova, M.; Nesvorna, M.; Hubert, J. The importance of starch and sucrose digestion in nutritive biology of synanthropic acaridid mites: alpha-amylases and alpha-glucosidases are suitable targets for inhibitor-based strategies of mite control (2009), Arch. Insect Biochem. Physiol., 71, 139-158.
[Kubrak 2010] Kubrak, O.I.; Storey, J.M.; Storey, K.B.; Lushchak, V.I. Production and properties of alpha-amylase from Bacillus sp. BKL20 (2010), Can. J. Microbiol., 56, 279-288.
[Galdino 2011] Galdino, A.S.; Silva, R.N.; Lottermann, M.T.; Alvares, A.C.; de Moraes, L.M.; Torres, F.A.; de Freitas, S.M.; Ulhoa, C.J. Biochemical and structural characterization of Amy1: an alpha-amylase from Cryptococcus flavus expressed in Saccharomyces cerevisiae (2011), Enzyme Res., 2011, 157294.
[Pancha 2010] Pancha, I.; Jain, D.; Shrivastav, A.; Mishra, S.K.; Shethia, B.; Mishra, S.; V P, M.; Jha, B. A thermoactive alpha-amylase from a Bacillus sp. isolated from CSMCRI salt farm (2010), Int. J. Biol. Macromol., 47, 288-291.
[Chi 2010] Chi, M.C.; Chen, Y.H.; Wu, T.J.; Lo, H.F.; Lin, L.L. Engineering of a truncated alpha-amylase of Bacillus sp. strain TS-23 for the simultaneous improvement of thermal and oxidative stabilities (2010), J. Biosci. Bioeng., 109, 531-538.
[Wasko 2010] Wasko, A.; Polak-Berecka, M.; Targonski, Z. A new protein of alpha-amylase activity from Lactococcus lactis (2010), J. Microbiol. Biotechnol., 20, 1307-1313.
[Priyadharshini 2010b] Priyadharshini, R.; Manoharan, S.; Hemalatha, D.; Gunasekaran, P. Repeated random mutagenesis of alpha-amylase from Bacillus licheniformis for improved pH performance (2010), J. Microbiol. Biotechnol., 20, 1696-1701.
[Kato-Noguchi 2010] Kato-Noguchi, H.; Macias, F.A.; Molinillo, J.M. Structure-activity relationship of benzoxazinones and related compounds with respect to the growth inhibition and alpha-amylase activity in cress seedlings (2010), J. Plant Physiol., 167, 1221-1225.
[Kumari 2010] Kumari, A.; Singh, V.K.; Fitter, J.; Polen, T.; Kayastha, A.M. Alpha-amylase from germinating soybean (Glycine max) seeds - purification, characterization and sequential similarity of conserved and catalytic amino acid residues (2010), Phytochemistry, 71, 1657-1666.
[Balkan 2010] Balkan, B.; Ertan, F. The production of a new fungal alpha-amylase degraded the raw starch by means of solid-state fermentation (2010), Prep. Biochem. Biotechnol., 40, 213-228.
[Siddiqui 2010] Siddiqui, K.S.; Poljak, A.; De Francisci, D.; Guerriero, G.; Pilak, O.; Burg, D.; Raftery, M.J.; Parkin, D.M.; Trewhella, J.; Cavicchioli, R. A chemically modified alpha-amylase with a molten-globule state has entropically driven enhanced thermal stability (2010), Protein Eng. Des. Sel., 23, 769-780.
[Liu 2000] Liu, L.; Chen, W.; Jin, C. Cloning and expression of the gene encoding novel alpha-amylase from Sulfolobus shibatae in E. coli (2000), Wei Sheng Wu Xue Bao, 40, 323-326.
[Brown 1990] Brown, S.H.; Costantino, H.R.; Kelly, R.M. Characterization of amylolytic enzyme activities associated with the hyperthermophilic archaebacterium Pyrococcus furiosus (1990), Appl. Environ. Microbiol., 56, 1985-1991.
[Kobayashi 1997] Kobayashi, K.; Komeda, T.; Miura, Y.; Kettoku, M.; Kato, M. Production of trehalose from starch by novel trehalose-producing enzymes from Sulfolobus solfataricus KM1 (1997), J. Ferment. Bioeng., 83, 296-298.
[Brown 2013] Brown, I.; Dafforn, T.R.; Fryer, P.J.; Cox, P.W. Kinetic study of the thermal denaturation of a hyperthermostable extracellular alpha-amylase from Pyrococcus furiosus (2013), Biochim. Biophys. Acta, 1834, 2600-2605.
[Haseltine 1996] Haseltine, C.; Rolfsmeier, M.; Blum, P. The glucose effect and regulation of alpha-amylase synthesis in the hyperthermophilic archaeon Sulfolobus solfataricus (1996), J. Bacteriol., 178, 945-950.
[Haseltine 1999b] Haseltine, C.; Montalvo-Rodriguez, R.; Bini, E.; Carl, A.; Blum, P. Coordinate transcriptional control in the hyperthermophilic archaeon Sulfolobus solfataricus (1999), J. Bacteriol., 181, 3920-3927.
[Miura 1999] Miura, Y.; Kettoku, M.; Kato, M.; Kobayashi, K.; Kondo, K. High level production of thermostable alpha-amylase from Sulfolobus solfataricus in high-cell density culture of the food yeast Candida utilis (1999), J. Mol. Microbiol. Biotechnol., 1, 129-134.
[Yang 2006] Yang, Z.Q.; Li, Y.N. Zhang, Z.F.; Wang, Y.; Shen, G.F. Expression of the gene coding for a thermostable alpha-amylase from Pyrococcus furious in Chiamydomonas reinhardtii chloroplast (2006), Sheng Wu Gong Cheng Xue Bao, 22, 545-549.
[Moshfegh 2013] Moshfegh, M.; Shahverdi, A.R.; Zarrini, G.; Faramarzi, M.A. Biochemical characterization of an extracellular polyextremophilic alpha-amylase from the halophilic archaeon Halorubrum xinjiangense (2013), Extremophiles, 17, 677-687.
[Perez-Pomares 2003] Perez-Pomares, F.; Bautista, V.; Ferrer, J.; Pire, C.; Marhuenda-Egea, F.C.; Bonete, M.J. alpha-Amylase activity from the halophilic archaeon Haloferax mediterranei (2003), Extremophiles, 7, 299-306.
[Fukushima 2005] Fukushima, T.; Mizuki, T.; Echigo, A.; Inoue, A.; Usami, R. Organic solvent tolerance of halophilic alpha-amylase from a Haloarchaeon, Haloarcula sp. strain S-1 (2005), Extremophiles, 9, 85-89.
[Li 2004] Li, M.; Peeples, T.L. Purification of hyperthermophilic archaeal amylolytic enzyme (MJA1) using thermoseparating aqueous two-phase systems (2004), J. Chromatogr. B, 807, 69-74.
[Manoj Kumar 2013] Manoj Kumar, N.; Muthukumaran, C.; Jayaraman, G. Thermostable alpha-amylase enzyme production from Bacillus laterosporus: Statistical optimization, purification and characterization (2013), Biocatal. Agricult. Biotechnol., 2, 38-44.
[Sen 2014] Sen, S.; Dora, T.; Das, P.; Raut, S. Thermostable alpha-amylase enzyme production from hot spring isolates Alcaligenes faecalis SSB17 - statistical optimization (2014), Biocatal. Agricult. Biotechnol., 3, 218-226.
[Gashtasbi 2014] Gashtasbi, F.; Ahmadian, G.; Noghabi, K.A. New insights into the effectiveness of alpha-amylase enzyme presentation on the Bacillus subtilis spore surface by adsorption and covalent immobilization (2014), Enzyme Microb. Technol., 64-65, 17-23.
[Kumar 2012] Kumar, D.; Muthukumar, M.; Garg, N. Kinetics of fungal extracellular alpha-amylase from Fusarium solani immobilized in calcium alginate beads (2012), J. Environ. Biol., 33, 1021-1025.
[Haghani 2012] Haghani, K.; Khajeh, K.; Naderi-Manesh, H.; Ranjbar, B. Investigation on the effects of three X->histidine replacements on thermostability of alpha-amylase from Bacillus amyloliquefaciens (2012), J. Microbiol. Biotechnol., 22, 592-599.
[Kim 2014] Kim, K.T.; Rioux, L.E.; Turgeon, S.L. Alpha-amylase and alpha-glucosidase inhibition is differentially modulated by fucoidan obtained from Fucus vesiculosus and Ascophyllum nodosum (2014), Phytochemistry, 98, 27-33.
[Meng 2013] Meng, P.; Xie, C.; Geng, P.; Qi, X.; Zheng, F.; Bai, F. Inhibitory effect of components from Streptomyces species on alpha-glucosidase and alpha-amilase of different origin (2013), Prikl. Biokhim. Mikrobiol., 49, 181-189.
[Aquino 2003b] Aquino, A.C.; Jorge, J.A.; Terenzi, H.F.; Polizeli, M.L. Studies on a thermostable alpha-amylase from the thermophilic fungus Scytalidium thermophilum (2003), Appl. Microbiol. Biotechnol., 61, 323-328 .
[De Oliveira 2016] De Oliveira, A.; Silvestre, M.; Garcia, N.; Alves-Prado, H.; Rodrigues, A.; Paz, M.; Fonseca, G.; Leite, R. Production and catalytic properties of amylases from Lichtheimia ramosa and Thermoascus aurantiacus by solid-state fermentation (2016), ScientificWorldJournal, 2016, 7323875 .
[Yamamoto 2013] Yamamoto, K.; Matsumoto, T.; Shimada, S.; Tanaka, T.; Kondo, A. Starchy biomass-powered enzymatic biofuel cell based on amylases and glucose oxidase multi-immobilized bioanode (2013), New Biotechnol., 30, 531-535 .
[Nithya 2017] Nithya, K.; Muthukumar, C.; Kadaikunnan, S.; Alharbi, N.S.; Khaled, J.M.; Dhanasekaran, D. Purification, characterization, and statistical optimization of a thermostable alpha-amylase from desert actinobacterium Streptomyces fragilis DA7-7 (2017), 3 Biotech, 7, 350 .
[Zhou 2018] Zhou, J.; Li, Z.; Zhang, H.; Wu, J.; Ye, X.; Dong, W.; Jiang, M.; Huang, Y.; Cui, Z. Novel maltogenic amylase CoMA from Corallococcus sp. strain EGB catalyzes the conversion of maltooligosaccharides and soluble starch to maltose (2018), Appl. Environ. Microbiol., 84, e00152-18 .
[Bhanja Dey 2015] Bhanja Dey, T.; Banerjee, R. Purification, biochemical characterization and application of alpha-amylase produced by Aspergillus oryzae IFO-30103 (2015), Biocatal. Agricult. Biotechnol., 4, 83-90 .
[Awasthi 2018] Awasthi, M.K.; Wong, J.W.C.; Kumar, S.; Awasthi, S.K.; Wang, Q.; Wang, M.; Ren, X.; Zhao, J.; Chen, H.; Zhang, Z. Biodegradation of food waste using microbial cultures producing thermostable alpha-amylase and cellulase under different pH and temperature (2018), Biores. Technol., 248, 160-170 .
[Abdulaal 2018] Abdulaal, W.H. Purification and characterization of alpha-amylase from Trichoderma pseudokoningii (2018), BMC Biochem., 19, 4 .
[Acer 2016] Acer, O.e.; Bekler, F.M.; Pirinccioglu, H.; Gueven, R.G.; Gueven, K. Purification and characterization of thermostable and detergent-stable alpha-amylase from Anoxybacillus sp. AH1 (2016), Food Technol. Biotechnol., 54, 70-77 .
[Parashar 2017] Parashar, D.; Satyanarayana, T. Production of chimeric acidic alpha-amylase by the recombinant Pichia pastoris and its applications (2017), Front. Microbiol., 8, 493 .
[Homaei 2016] Homaei, A.; Ghanbarzadeh, M.; Monsef, F. Biochemical features and kinetic properties of alpha-amylases from marine organisms (2016), Int. J. Biol. Macromol., 83, 306-314 .
[Parashar 2016] Parashar, D.; Satyanarayana, T. A chimeric alpha-amylase engineered from Bacillus acidicola and Geobacillus thermoleovorans with improved thermostability and catalytic efficiency (2016), J. Ind. Microbiol. Biotechnol., 43, 473-484 .
[Emampour 2015] Emampour, M.; Noghabi, K.; Zahiri, H. Molecular cloning and biochemical characterization of a novel cold-adapted alpha-amylase with multiple extremozyme characteristics (2015), J. Mol. Catal. B, 111, 79-86 .
[Yang 2016] Yang, J.; Li, L.; Xiao, Y.; Li, J.; Long, L.; Wang, F.; Zhang, S. Identification and thermoadaptation engineering of thermostability conferring residue of deep sea bacterial alpha-amylase AMY121 (2016), J. Mol. Catal. B, 126, 56-63 .
[Abdullah 2015] Abdullah, R.; Ikram-Ul-Ha, I. Purification and characterisation of alpha-amylase produced by mutant strain of Aspergillus oryzae EMS-18 (2015), Nat. Prod. Res., 29, 710-716 .
[Jiang 2016] Jiang, T.; Huang, M.; He, H.; Lu, J.; Zhou, X.; Cai, M.; Zhang, Y. Bioprocess exploration for thermostable alpha-amylase production of a deep-sea thermophile Geobacillus sp. in high-temperature bioreactor (2016), Prep. Biochem. Biotechnol., 46, 620-627 .
[Adejuwon 2011] Adejuwon, A.O. Nutritional factors affecting the production of alpha-amylase in Lasiodiplodia theobromae Pat. (2011), Biotechnol. Bioinf. Bioeng., 1, 131-135 .
[Adejuwon 2017] Adejuwon, A.O; Tsygankova, V.A. Use of tropical strains Aspergillus vadensis and Aspergillus oryzae as producers of alpha-amylases in biotechnological practice (2017), Int. J. Med. Biotechnol. Genet., 5, 57-63 .
[Adejuvon 2018] Adejuvon, A.; Tsygankova, V.A.; Alonge, A. Effect of cultivation conditions on activity of alpha-amylase from a tropical strain Aspergillus flavus Link (2018), J. Microbiol. Biotechnol. Food Sci., 7, 571-575 .